One subsystem of iCstr1115FB23 (BioModels MODEL2304270002), a genome-scale metabolic model of Corynebacterium striatum: 2 reactions and 3 genes.

reaction | equation | compartment | EC | gene rule | PMID
Methionine adenosyltransferase | ATP + H2O + L-Methionine => S-Adenosyl-L-methionine + Phosphate + Diphosphate | default | 2.5.1.6 | metK [I6I72_07745] or metK [I6I72_00800] | -
Tryptophan synthase (indoleglycerol phosphate) | C'-(3-Indolyl)-glycerol 3-phosphate => Glyceraldehyde 3-phosphate + Indole | default | 4.1.2.8, 4.2.1.20 | trpB [I6I72_07400] or (trpA [I6I72_07395] and trpB [I6I72_07400]) | -

Subsystem: Biosynthesis of various plant secondary metabolites